A lipid-related gene of Arabidopsis thaliana (LIPID MAPS Proteome Database).

The entry described above is AT4G22505, Bifunctional inhibitor/lipid-transfer protein/seed storage 2S albumin superfamily protein (Arabidopsis thaliana).